Target: SOCS4
Organism: Homo sapiens
Identifier: Q8WXH5
Protein name: Suppressor of cytokine signaling 4

Regulation collected from pathway and interaction resources:
1. Signalling regulators without a cited paper, each activates SOCS4: STAT1, STAT2, STAT3, STAT4, STAT5A, STAT5B, STAT6 [Wang]
2. AR (Androgen receptor) regulates transcription of SOCS4 [HTRIdb; PMID 20610535]
3. RUNX1 (Runt-related transcription factor 1) represses transcription of SOCS4 [Pavlidis2021; PMID 23034403]
4. Transcription factors without a cited paper, each regulates transcription of SOCS4: STAT1 [KEGG, PAZAR, DoRothEA confidence A]
5. hsa-miR-98 targets the mRNA of SOCS4 [miRTarBase; PMID 20486857]
6. Binding partners, no direction known: ELOB [HINT, InnateDB; PMID 17997974]; ELOC [HINT, InnateDB, Lit-BM-17, SPIKE; PMID 16643902, 17997974, 23990909]

Intercellular roles and location: intracellular, transmembrane
NetPath pathways: Kit Receptor